Pathway figure: Molecular Targeted Approaches in Mantle Cell lymphoma.
Paper: Molecular Targeted Approaches in Mantle Cell lymphoma. Marc A. Weniger, et al. Semin Hematol. ;48(3):214-226. PMC3143377, Figure 3
Candidate Homo sapiens genes, from OCR of the figure and alias matching: BTK, BLNK, MTOR

Caption: The B-cell receptor signaling pathway is initiated through phosphorylation of co-receptors Igα (CD79a) and Igβ (CD79b), recruiting the tyrosine kinase SYK. In turn, SYK phosphorylates several downstream kinases including BTK and PI3Kδ. Activation of PI3Kδ and phospholipase C (PLC) generates PIP3 and diacylglycerol (DAG), respectively. DAG is necessary for activation of protein kinase C (PKC). Inhibitors targeting the signaling cascade downstream of the BCR in clinical development are indicated.
